A KEGG ortholog group

## Reactions catalysed
* 2 Reduced ferredoxin + 2 H+ <=> Hydrogen + 2 Oxidized ferredoxin (R00019)

## Functional classification
* KEGG Orthology (KO) > Not Included in Pathway or Brite > Unclassified: metabolism > Enzymes with EC numbers
* Enzymes > 1. Oxidoreductases > 1.12  Acting on hydrogen as donor > 1.12.7  With an iron-sulfur protein as acceptor > 1.12.7.2  ferredoxin hydrogenase

This ortholog is ferredoxin hydrogenase small subunit.
KEGG ortholog K00534
EC: 1.12.7.2

## Cross-references
* GO: 0008901

## References
* Pan G et al. Characterization of a [2Fe-2S] protein encoded in the iron-hydrogenase operon of Thermotoga maritima. J Biol Inorg Chem 8:469-74 (2003) doi:10.1007/s00775-002-0439-y
* Elsen S et al. Interaction between the H2 sensor HupUV and the histidine kinase HupT controls HupSL hydrogenase synthesis in Rhodobacter capsulatus. J Bacteriol 185:7111-9 (2003) doi:10.1128/JB.185.24.7111-7119.2003
